Organism: Saccharomyces cerevisiae S288C
Source: YHTP2008, clusters from affinity purification and mass spectrometry

Subunits:
- OYE2
- OYE3

Complex: High-throughput cluster 369